# cinnamoyl-CoA reductase
EC 1.2.1.44
Class: Oxidoreductases > Acting on the aldehyde or oxo group of donors > With NAD+ or NADP+ as acceptor
Systematic name: cinnamaldehyde:NADP+ oxidoreductase (CoA-cinnamoylating)
Also called: feruloyl-CoA reductase; cinnamoyl-coenzyme A reductase; ferulyl-CoA reductase; feruloyl coenzyme A reductase; p-hydroxycinnamoyl coenzyme A reductase; cinnamoyl-CoA:NADPH reductase

[Reaction]
cinnamaldehyde + CoA + NADP+ = cinnamoyl-CoA + NADPH + H+

[Reactions in KEGG]
4-Hydroxycinnamyl aldehyde + CoA + NADP+ <=> p-Coumaroyl-CoA + NADPH + H+ (R01615)
Caffeic aldehyde + CoA + NADP+ <=> Caffeoyl-CoA + NADPH + H+ (R01941)
Coniferyl aldehyde + CoA + NADP+ <=> Feruloyl-CoA + NADPH + H+ (R02193)
Sinapoyl aldehyde + CoA + NADP+ <=> Sinapoyl-CoA + NADPH + H+ (R02220)
5-Hydroxyferuloyl-CoA + NADPH + H+ <=> 5-Hydroxyconiferaldehyde + CoA + NADP+ (R06569)
Cinnamaldehyde + CoA + NADP+ <=> Cinnamoyl-CoA + NADPH + H+ (R02506)

[Substrates]
cinnamaldehyde; CoA; NADP+

[Products]
cinnamoyl-CoA; NADPH; H+

[Pathways]
Phenylpropanoid biosynthesis (map00940)
Metabolic pathways (map01100)
Biosynthesis of secondary metabolites (map01110)

[Comment]
Acts also on a number of substituted cinnamoyl esters of coenzyme A.

[Orthologs]
cinnamoyl-CoA reductase (CCR, K09753): Arabidopsis CCR1, AT1G51410, CCR2, AT5G19440

[History]
EC 1.2.1.44 created 1978

[References]
Gross GG and Kreiten W. Reduction of coenzyme A thioesters of cinnamic acids with an enzyme preparation from lignifying tissue of Forsythia. FEBS Lett 54:259-62 (1975) PMID:236926
Sarni F et al. Purification and properties of cinnamoyl-CoA reductase and cinnamyl alcohol dehydrogenase from poplar stems (Populus X euramericana). Eur J Biochem 139:259-65 (1984) PMID:6365550
Wengenmayer H et al. Enzymic synthesis of lignin precursors. Purification and properties of a cinnamoyl-CoA: NADPH reductase from cell suspension cultures of soybean (Glycinemax). Eur J Biochem 65:529-36 (1976) PMID:7454
